ROS signaling in enzyme/gene-depended processes
Signaling of Reactive Oxygen and Nitrogen Species in Diabetes Mellitus. Igor Afanas'ev. Oxid Med Cell Longev. 2010 Nov-Dec;3(6):361-373. PMC3154046, F4

ROS signaling in enzyme/gene-depended processes. High glucose (HG)-induced ROS formation resulted in the phosphorylation of Ser36-p66shcA protein that promoted further ROS formation. ROS overproduction activated Akt/PKB kinase, which phosphorylated and inactivated FOXO3a protein, enhanced oxidative stress and suppressed the survival phenotype [, ]. Diabetes increased the levels of transforming growth factor TGFβ that led to the inactivation of phospho- FOXO3a protein and the enhanced oxidative stress []. Enhanced ROS in diabetic myocytes caused upregulation of the silent information regulator 2 (Sirt2) and FOXO3a, the reduction of Akt phosphorylation and the phosphorylation of glycogen synthase kinase GSK-3β []. The advanced glycation end products (AGEs) promoted the Ser-36 phosphorylation of p66shc, FOXO3a inactivation and MnSOD suppression in a ROS-dependent manner. This pathway can be blocked by AGER 1 (an AGE-receptor that counteracts receptor for advanced glycation end products RA GE) and epidermal growth factor receptor (EGFR) [].
